Caption: Proposed Working Model Illustrating the Synergistic Antitumor Effects of Combined MMC and Quercetin Treatment in Retinoblastoma Cells. A schematic model is presented to illustrate a conceptual framework describing the synergistic antitumor effects observed following combined treatment with MMC and quercetin in retinoblastoma cells. Based on the experimental findings generated in this study, DNA damage induced by MMC is linked to transcriptional responses consistent with p53-associated signaling pathways, accompanied by increased expression of pro-apoptotic mediators, including BAX and CASP3, together with suppression of the anti-apoptotic protein BCL-2, thereby suggesting engagement of mitochondrial apoptotic signaling. In this context, quercetin may enhance cellular sensitivity to MMC-induced stress, resulting in amplified p53-associated transcriptional responses, CDKN1A (p21)-mediated cell cycle arrest, and reinforcement of apoptotic signaling pathways. Elevated oxidative stress, supported by HMOX1 upregulation and partial attenuation of cytotoxic effects following NAC pretreatment, contributes to but does not fully explain the observed cytotoxicity. This schematic is intended to represent a data-driven working model integrating qRT-PCR, flow cytometry, ELISA, and in silico analyses, rather than direct experimental validation of all signaling interactions
Paper: Quercetin Sensitizes Retinoblastoma Cells to Mitomycin C Through Transcriptional Modulation of p53-Regulated Apoptotic Genes: A Preclinical Study. Erkan Duman, et al. Pharmaceuticals (Basel). 2026 Apr;19(4). PMC13118558, F13
Pathway figure: Proposed Working Model Illustrating the Synergistic Antitumor Effects of Combined MMC and Quercetin Treatment in Retinoblastoma Cells
